# RXFP1 signalosome

Organism: Homo sapiens
Source: CORUM
Cell line: HEK293 cells
Purification: coimmunoprecipitation; pull down
Reference: PMID 20664520

AC2 interacts with RXFP1 through AKAP79, whereas the association with PDE4D3 and PKA depends upon beta-arrestin 2 binding to Ser(704).The experiments present a constitutively active GPCR signalosome, that couples the relaxin receptor, RXFP1, to cAMP following receptor stimulation with sub-picomolar concentrations of peptide. ARRB2 and PDE4 negatively regulate sub-picomolar relaxin signalling (PMID: 20664520). PDE4D3 is a splice variant of PDE4D.

Subunits (6):
- ADCY2 (adenylate cyclase 2): Adenylate cyclase type 2
- AKAP5 (A-kinase anchoring protein 5): A-kinase anchor protein 5
- ARRB2 (arrestin beta 2): Beta-arrestin-2
- PDE4D (phosphodiesterase 4D): 3',5'-cyclic-AMP phosphodiesterase 4D
- PRKACA (protein kinase cAMP-activated catalytic subunit alpha): cAMP-dependent protein kinase catalytic subunit alpha
- RXFP1 (relaxin family peptide receptor 1): Relaxin receptor 1

Synonyms: RXFP1-AKAP79-AC2-ARRB2-PDE4D3-PKA-alpha complex
Functions: G protein-coupled receptor signaling pathway; response to hormone; regulation of cAMP-mediated signaling
Drugs: Apremilast is the only approved oral PDE-4 inhibitor for the treatment of psoriasis (PMID: 33763335). Inhibition of PDE activity with the PDE inhibitor IBMX abolished the biphasic concentration-response curve, by increasing basal cAMP levels. Both IBMX and the PDE4-specific Ro 20-1724 significantly increased basal cAMP, and there was no further increase following stimulation with relaxin (PMID: 20664520).
